The Membrane Penetration Peptide, Transportan-10 (TP10) Family (TC 2.B.115)
============================================================

Transporter Classification Database family. Class 2: Electrochemical Potential-driven Transporters; subclass 2.B: Nonribosomally synthesized porters.

The Membrane Penetration Peptide Transportan-10 (MPP-TP10) Family Transportan 10 (TP10) is a 21-residue, cationic, α-helical cell-penetrating peptide that can be used as a delivery vector for various bioactive molecules. Its amino acid sequence is: AGYLLGKINLKALAALAKILL-NH2. It is believed that TP10 can translocate across neutral lipid membranes passively, possibly as a monomer, without the formation of permanent pore. Bennett et al. 2023 performed molecular dynamics (MD) simulations of TP10W (Y3W variant of TP10) to find the microscopic details of binding, folding and insertion of TP10W to the transmembrane state in POPC bilayers. Binding studies showed that TP10W initially binds to the membrane surface in unstructured configuration, but it spontaneously folds into an α-helical conformation under the lipid head groups. Further insertion of TP10W, changing from a surface bound state to a vertically oriented transmembrane state, was observed. The resulting free energy profile shows a relatively small barrier between these two states, suggesting a possible translocation pathway as a monomer. In fact, unbiased simulation of transmembrane TP10W revealed how a charged Lys side chain can move from one leaflet to the other without a significant free energy cost. Cell penetrating peptides (CPPs) behave differently from pore forming peptides. Their structures and stabilities of the induced transmembrane pores differ (Alimohamadi et al. 2023). Whereas antimicrobial peptides (AMPs) can induce stable transmembrane pores for membranes with a broad range of conditions, pores formed by CPPs are highly labile, consistent with atomistic simulations.